EC 2.4.1.258: dolichyl-P-Man:Man5GlcNAc2-PP-dolichol alpha-1,3-mannosyltransferase

Reaction catalysed:
- an alpha-D-Man-(1->2)-alpha-D-Man-(1->2)-alpha-D-Man-(1->3)-[alpha-D-Man-(1->6)]-beta-D-Man-(1->4)-beta-D-GlcNAc-(1->4)-alpha-D-GlcNAc-diphospho-di-trans,poly-cis-dolichol + a di-trans,poly-cis-dolichyl beta-D-mannosyl phosphate = an alpha-D-Man-(1->2)-alpha-D-Man-(1->2)-alpha-D-Man-(1->3)-[alpha-D-Man-(1->3)-alpha-D-Man-(1->6)]-beta-D-Man-(1->4)-beta-D-GlcNAc-(1->4)-alpha-D-GlcNAc-diphospho-di-trans,poly-cis-dolichol + a di-trans,poly-cis-dolichyl phosphate + H(+)
Other names: Alg3 alpha-1,3-mannosyl transferase; Dol-P-Man:Man5GlcNAc2-PP-Dol alpha-1,3-mannosyltransferase; Man5GlcNAc2-PP-Dol mannosyltransferase
Comments:
- The formation of N-glycosidic linkages of glycoproteins involves the ordered assembly of the common Glc3Man9GlcNAc2 core-oligosaccharide on the lipid carrier dolichyl diphosphate.
- Early mannosylation steps occur on the cytoplasmic side of the endoplasmic reticulum with GDP-Man as donor, the final reactions from Man5GlcNAc2-PP-dolichyl to Man9Glc-NAc2-PP-dolichyl on the lumenal side use dolichyl beta-D-mannosyl phosphate.
- The first step of this assembly pathway on the luminal side of the endoplasmic reticulum is catalyzed by ALG3.
- Formerly EC 2.4.1.130.
Class: Transferases (EC 2.-.-.-) > Glycosyltransferases (EC 2.4.-.-) > Hexosyltransferases (EC 2.4.1.-)
Rhea reactions: an alpha-D-Man-(1->2)-alpha-D-Man-(1->2)-alpha-D-Man-(1->3)-[alpha-D-Man-(1->6)]-beta-D-Man-(1->4)-beta-D-GlcNAc-(1->4)-alpha-D-GlcNAc-diphospho-di-trans,poly-cis-dolichol + a di-trans,poly-cis-dolichyl beta-D-mannosyl phosphate = an alpha-D-Man-(1->2)-alpha-D-Man-(1->2)-alpha-D-Man-(1->3)-[alpha-D-Man-(1->3)-alpha-D-Man-(1->6)]-beta-D-Man-(1->4)-beta-D-GlcNAc-(1->4)-alpha-D-GlcNAc-diphospho-di-trans,poly-cis-dolichol + a di-trans,poly-cis-dolichyl phosphate + H(+) (RHEA:29527)
Pathways recorded on its proteins:
- Protein modification; protein glycosylation (25)

Swiss-Prot proteins (25 in 24 organisms):
- Arabidopsis thaliana (Mouse-ear cress): ALG3 (O82244)
- Aspergillus clavatus (strain ATCC 1007 / CBS 513.65 / DSM 816 / NCTC 3887 / NRRL 1 / QM 1276 / 107): alg3 (A1CBE6)
- Aspergillus fischeri (strain ATCC 1020 / DSM 3700 / CBS 544.65 / FGSC A1164 / JCM 1740 / NRRL 181 / WB 181) (Neosartorya fischeri): alg3 (A1DDZ3)
- Aspergillus fumigatus (strain ATCC MYA-4609 / CBS 101355 / FGSC A1100 / Af293) (Neosartorya fumigata): alg3 (Q4WVG2)
- Aspergillus niger (strain ATCC MYA-4892 / CBS 513.88 / FGSC A1513): alg3 (A2RA94)
- Aspergillus oryzae (strain ATCC 42149 / RIB 40) (Yellow koji mold): alg3 (Q2U6A4)
- Candida glabrata (strain ATCC 2001 / BCRC 20586 / JCM 3761 / NBRC 0622 / NRRL Y-65 / CBS 138) (Yeast) (Nakaseomyces glabratus): ALG3 (Q6FXS2)
- Cryptococcus deneoformans (strain B-3501A) (Cryptococcus neoformans var. neoformans serotype D): ALG3 (P0CN93)
- Cryptococcus deneoformans (strain JEC21 / ATCC MYA-565) (Cryptococcus neoformans var. neoformans serotype D): ALG3 (P0CN92)
- Debaryomyces hansenii (strain ATCC 36239 / CBS 767 / BCRC 21394 / JCM 1990 / NBRC 0083 / IGC 2968) (Yeast) (Torulaspora hansenii): ALG3 (Q6BYY8)
- Dictyostelium discoideum (Social amoeba): alg3 (Q55F69)
- Drosophila melanogaster (Fruit fly): l(2)not2 (P82149), Alg3 (Q27333)
- Drosophila virilis (Fruit fly): l(2)not (Q24332)
- Eremothecium gossypii (strain ATCC 10895 / CBS 109.51 / FGSC 9923 / NRRL Y-1056) (Yeast) (Ashbya gossypii): ALG3 (Q751K5)
- Homo sapiens (Human): ALG3 (Q92685)
- Kluyveromyces lactis (strain ATCC 8585 / CBS 2359 / DSM 70799 / NBRC 1267 / NRRL Y-1140 / WM37) (Yeast) (Candida sphaerica): ALG3 (Q6CMF1)
- Komagataella phaffii (strain GS115 / ATCC 20864) (Yeast) (Pichia pastoris): ALG3 (Q6DNA2)
- Meyerozyma guilliermondii (strain ATCC 6260 / CBS 566 / DSM 6381 / JCM 1539 / NBRC 10279 / NRRL Y-324) (Yeast) (Candida guilliermondii): ALG3 (A5DJQ5)
- Mus musculus (Mouse): Alg3 (Q8K2A8)
- Neurospora crassa (strain ATCC 24698 / 74-OR23-1A / CBS 708.71 / DSM 1257 / FGSC 987): alg-3 (Q9C1K8)
- Parastagonospora nodorum (strain SN15 / ATCC MYA-4574 / FGSC 10173) (Glume blotch fungus) (Phaeosphaeria nodorum): ALG3 (Q0TVF9)
- Saccharomyces cerevisiae (strain ATCC 204508 / S288c) (Baker's yeast): ALG3 (P38179)
- Scheffersomyces stipitis (strain ATCC 58785 / CBS 6054 / NBRC 10063 / NRRL Y-11545) (Yeast) (Pichia stipitis): ALG3 (A3LTB7)
- Schizosaccharomyces pombe (strain 972 / ATCC 24843) (Fission yeast): alg3 (Q9Y7I4)
